# MITD1
Organism: Homo sapiens
Identifier: Q8WV92
Protein name: MIT domain-containing protein 1

Regulation collected from pathway and interaction resources:
1. Binding partners, no direction known: CHMP1A [ELM, HINT, HuRI; PMID 17928862, 23045692]; CHMP2A [HINT, HPRD, HuRI, IntAct, Lit-BM-17; PMID 16730941, 32296183]; MITD1 [HINT, HuRI; PMID 23045692]

Intercellular roles and location: intracellular